Curated chemical-gene interactions, Comparative Toxicogenomics Database
Organism: Ovis aries

The compound results in decreased activity of protein:
- PTGS1, PTGS2 (PMID 16552572)

Compound: tricin (MeSH C017769)
